Organism: Drosophila melanogaster (Fruit fly)

Member: Iron-sulfur cluster assembly enzyme IscU, gene IscU, UniProt Q9VHK6
  Cofactors: Fe(2+), [2Fe-2S] cluster
  Function: Scaffold protein for the de novo synthesis of iron-sulfur (Fe-S) clusters within mitochondria, which is required for maturation of both mitochondrial and cytoplasmic [2Fe-2S] and [4Fe-4S] proteins (PubMed:27738674). Component of the mitochondrial core iron-sulfur cluster (ISC) assembly complex; regulates its activity (PubMed:29491838).
  Evidence for the pathway: experimental (PMID:27738674)

Pathway: iron-sulfur cluster biosynthesis (cofactor biosynthesis) in Drosophila melanogaster (Fruit fly).
